PPIF (peptidylprolyl isomerase F)
Signalling relations curated in SPIKE. Organism: Homo sapiens.

Interacts with: RAPGEF4 (IP) [PMID 16713569]